Organism: Shewanella baltica (strain OS185)

Sub-pathway: CDP-diacylglycerol from sn-glycerol 3-phosphate
Step 1 of 3: Glycerol-3-phosphate acyltransferase, gene plsB (Shew185_4177), UniProt A6WU04, EC 2.3.1.15
  sn-glycerol 3-phosphate + an acyl-CoA = a 1-acyl-sn-glycero-3-phosphate + CoA [RHEA:15325]
  Location: Cell inner membrane; Peripheral membrane protein; Cytoplasmic side
  Evidence for the pathway: by sequence model

Pathway: CDP-diacylglycerol biosynthesis (phospholipid metabolism) in Shewanella baltica (strain OS185).
